(2R)-2-beta-D-Glucopyranosyloxy-4-hydroxy-7-methoxy-(2H)-1,4-benzoxazin-3(4H)-one (cpd19169) in ModelSEED biochemistry

formula C15H19NO10, charge 0, mass 373.0; SMILES COc1ccc2c(c1)O[C@H](O[C@@H]1O[C@H](CO)[C@@H](O)[C@H](O)[C@H]1O)C(=O)N2O; InChIKey WTGXAWKVZMQEDA-XFWGRBSCSA-N

Synonyms: DIMBOA beta-D-glucoside; DIMBOA glucoside

KEGG C15768; ChEBI 37573

Formed in:
- UDP-glucose + DIMBOA <=> UDP + H+ + (2R)-2-beta-D-Glucopyranosyloxy-4-hydroxy-7-methoxy-(2H)-1,4-benzoxazin-3(4H)-one (rxn15476, EC 2.4.1.202)
- S-Adenosyl-L-methionine + TRIBOA-glucoside <=> S-Adenosyl-homocysteine + H+ + (2R)-2-beta-D-Glucopyranosyloxy-4-hydroxy-7-methoxy-(2H)-1,4-benzoxazin-3(4H)-one (rxn15883, EC 2.1.1.241)
- S-Adenosyl-L-methionine + TRIBOA beta-D-glucoside <=> S-Adenosyl-homocysteine + H+ + (2R)-2-beta-D-Glucopyranosyloxy-4-hydroxy-7-methoxy-(2H)-1,4-benzoxazin-3(4H)-one (rxn50051)
Consumed in:
- H2O + (2R)-2-beta-D-Glucopyranosyloxy-4-hydroxy-7-methoxy-(2H)-1,4-benzoxazin-3(4H)-one => D-Glucose + DIMBOA (rxn50255)